Slx (MGI:MGI:99543)
GO-CAM causal activity model. Organism: Mus musculus.

Annotated activities:
- Slx acts causally upstream of or within regulation of gene expression [genetic interaction: PMID 23028340]
- Slx acts causally upstream of or within spermatid differentiation (results in acquisition of features of sperm) [genetic interaction: PMID 20739462]
- Slx acts causally upstream of or within spermatid differentiation [genetic interaction: PMID 23028340]
- Slx acts causally upstream of or within single fertilization [genetic interaction: PMID 23028340]
- Slx acts causally upstream of or within sex determination [genetic interaction: PMID 23028340]
Other statements:
- Slx (located in XY body (part of spermatocyte)) [direct assay: PMID 8306953]
- Slx (located in cytoplasm (part of spermatid)) [direct assay: PMID 17475928]
- Slx (located in cytoplasm) [direct assay: PMID 23028340]
- Slx (located in nucleus (part of seminiferous tubule)) [direct assay: PMID 8306953]
- Slx (located in nucleus) [direct assay: PMID 23028340]